2-Methylcitrate Cycle

ModelSEED biochemistry holds 7 reactions in this class.

Broader classes: Propanoate Degradation; Carboxylate Degradation; Degradation/Utilization/Assimilation

Pathways whose reactions all fall in this class (2):
- 2-methylcitrate cycle I (5 reactions)
- 2-methylcitrate cycle II (6 reactions)